Glucocorticoid biosynthesis in Papio cynocephalus (Yellow baboon)

Class: Steroid biosynthesis

Member: Steroid 17-alpha-hydroxylase/17,20 lyase, gene CYP17A1, UniProt Q8HYN0, EC 1.14.14.19, 1.14.14.32
  a C21-steroid + reduced [NADPH--hemoprotein reductase] + O2 => a 17alpha-hydroxy-C21-steroid + oxidized [NADPH--hemoprotein reductase] + H2O + H(+) [RHEA:65760]
  progesterone + reduced [NADPH--hemoprotein reductase] + O2 => 17alpha-hydroxyprogesterone + oxidized [NADPH--hemoprotein reductase] + H2O + H(+) [RHEA:46308]
  pregnenolone + reduced [NADPH--hemoprotein reductase] + O2 => 17alpha-hydroxypregnenolone + oxidized [NADPH--hemoprotein reductase] + H2O + H(+) [RHEA:50236]
  17alpha-hydroxyprogesterone + reduced [NADPH--hemoprotein reductase] + O2 => androst-4-ene-3,17-dione + acetate + oxidized [NADPH--hemoprotein reductase] + H2O + 2 H(+) [RHEA:14753]
  17alpha-hydroxyprogesterone + reduced [NADPH--hemoprotein reductase] + O2 => 16alpha,17alpha-dihydroxyprogesterone + oxidized [NADPH--hemoprotein reductase] + H2O + H(+) [RHEA:53216]
  16alpha,17alpha-dihydroxyprogesterone + reduced [NADPH--hemoprotein reductase] + O2 => 6beta,16alpha,17alpha-trihydroxyprogesterone + oxidized [NADPH--hemoprotein reductase] + H2O + H(+) [RHEA:53220]
  17alpha-hydroxypregnenolone + reduced [NADPH--hemoprotein reductase] + O2 => 3beta-hydroxyandrost-5-en-17-one + acetate + oxidized [NADPH--hemoprotein reductase] + H2O + 2 H(+) [RHEA:50244]
  16alpha,17alpha-dihydroxypregnenolone + reduced [NADPH--hemoprotein reductase] + O2 => 3beta,16alpha-dihydroxy-androst-5-en-17-one + acetate + oxidized [NADPH--hemoprotein reductase] + H2O + 2 H(+) [RHEA:53224]
  3beta-hydroxyandrost-5-en-17-one + reduced [NADPH--hemoprotein reductase] + O2 => 3beta,16alpha-dihydroxy-androst-5-en-17-one + oxidized [NADPH--hemoprotein reductase] + H2O + H(+) [RHEA:47220]
  androst-4-ene-3,17-dione + reduced [NADPH--hemoprotein reductase] + O2 => 16alpha-hydroxyandrost-4-ene-3,17-dione + oxidized [NADPH--hemoprotein reductase] + H2O + H(+) [RHEA:53228]
  Cofactors: heme
  Regulation: Regulated predominantly by intracellular cAMP levels. The 17,20-lyase activity is stimulated by cytochrome b5, which acts as an allosteric effector increasing the Vmax of the lyase activity.
  Location: Endoplasmic reticulum membrane. Microsome membrane
  Evidence for the pathway: by similarity
